Reactions and enzymes of one metabolic pathway
1. ATP + UDP-N-acetylmuramoyl-L-alanyl-gamma-D-glutamyl-L-lysine + D-alanyl-D-alanine = ADP + phosphate + UDP-N-acetylmuramoyl-L-alanyl-gamma-D-glutamyl-L-lysyl-D-alanyl-D-alanine
   enzyme: UDP-N-acetylmuramoyl-tripeptide-D-alanyl-D-alanine ligase (EC 6.3.2.10) [Escherichia coli K-12 murF; Bacillus subtilis subsp. subtilis str. 168 murF]; D-Alanine-D-alanine ligase (EC 6.3.2.4) [Escherichia coli K-12 ddlA, ddlB; Bacillus subtilis subsp. subtilis str. 168 ddl]
   note: natural substrates
   ids: KEGG R04573; MetaCyc 6.3.2.10-RXN; SABIO-RK 4244; BRENDA BR102
2. ATP + 2 D-alanine = ADP + phosphate + D-alanyl-D-alanine
   enzyme: D-alanine-(R)-lactate ligase (EC 6.1.2.1); D-alanine-D-serine ligase (EC 6.3.2.35); D-Alanine-D-alanine ligase (EC 6.3.2.4) [Escherichia coli K-12 ddlA, ddlB; Bacillus subtilis subsp. subtilis str. 168 ddl]
   note: natural substrates
   ids: KEGG R01150; MetaCyc DALADALALIG-RXN; SABIO-RK 1391; BRENDA BR120
3. ATP + UDP-N-acetyl-alpha-D-muramoyl-L-alanyl-D-glutamate + L-lysine = ADP + phosphate + UDP-N-acetyl-alpha-D-muramoyl-L-alanyl-gamma-D-glutamyl-L-lysine
   enzyme: UDP-N-acetylmuramoyl-L-alanyl-D-glutamate-L-lysine ligase (EC 6.3.2.7)
   note: natural substrates
   ids: KEGG R02786; MetaCyc 6.3.2.7-RXN; SABIO-RK 2661; BRENDA BR123,BS427396
4. ATP + UDP-N-acetyl-alpha-D-muramate + L-alanine = ADP + phosphate + UDP-N-acetyl-alpha-D-muramoyl-L-alanine
   enzyme: UDP-N-acetylmuramate-L-alanine ligase (EC 6.3.2.8) [Escherichia coli K-12 murC; Bacillus subtilis subsp. subtilis str. 168 murC]; murein peptide ligase (EC 6.3.2.B2)
   note: natural substrates
   ids: KEGG R03193; MetaCyc UDP-NACMUR-ALA-LIG-RXN; SABIO-RK 3022; BRENDA BR124
5. UDP-N-acetyl-alpha-D-muramate + NADP+ = UDP-N-acetyl-3-O-(1-carboxyvinyl)-alpha-D-glucosamine + NADPH + H+
   enzyme: UDP-N-acetylmuramate dehydrogenase (EC 1.3.1.98) [Escherichia coli K-12 murB; Bacillus subtilis subsp. subtilis str. 168 murB]
   note: NAD+ (see R03191); natural substrates
   ids: KEGG R03192; MetaCyc UDPNACETYLMURAMATEDEHYDROG-RXN; SABIO-RK 3021; BRENDA BR29223
6. L-glutamate = D-glutamate
   enzyme: amino-acid racemase (EC 5.1.1.10) [Escherichia coli K-12 ygeA; Bacillus subtilis subsp. subtilis str. 168 racX]; glutamate racemase (EC 5.1.1.3) [Homo sapiens SDSL; Mus musculus Sdsl; Escherichia coli K-12 murI; Bacillus subtilis subsp. subtilis str. 168 racE, yrpC]; arginine racemase (EC 5.1.1.9)
   note: natural substrates
   ids: KEGG R00260; MetaCyc GLUTRACE-RXN; SABIO-RK 765; BRENDA BR171
7. phosphoenolpyruvate + UDP-N-acetyl-alpha-D-glucosamine = phosphate + UDP-N-acetyl-3-O-(1-carboxyvinyl)-alpha-D-glucosamine
   enzyme: UDP-N-acetylglucosamine 1-carboxyvinyltransferase (EC 2.5.1.7) [Escherichia coli K-12 murA; Bacillus subtilis subsp. subtilis str. 168 murAA, murAB]
   note: natural substrates
   ids: KEGG R00660; MetaCyc UDPNACETYLGLUCOSAMENOLPYRTRANS-RXN; SABIO-RK 1042; BRENDA BR47474
8. ATP + UDP-N-acetyl-alpha-D-muramoyl-L-alanine + D-glutamate = ADP + phosphate + UDP-N-acetyl-alpha-D-muramoyl-L-alanyl-D-glutamate
   enzyme: UDP-N-acetylmuramoyl-L-alanine-D-glutamate ligase (EC 6.3.2.9) [Escherichia coli K-12 murD; Bacillus subtilis subsp. subtilis str. 168 murD]
   note: natural substrates
   ids: KEGG R02783; MetaCyc UDP-NACMURALA-GLU-LIG-RXN; SABIO-RK 2659; BRENDA BR125,BS416658
Gene names in square brackets are Swiss-Prot proteins with that EC number.

Pathway: UDP-N-acetylmuramoyl-pentapeptide biosynthesis II (lysine-containing) (MetaCyc pathway; reactions matched in BKMS-react)